Relations of Homo sapiens GMEB1 in Comparative Toxicogenomics Database, through Pathway Commons

GMEB1 is affected by N(alpha)-methyl-L-tryptophan [PMID 31054353]; all-trans-retinoic acid [PMID 23724009, 33167477]; aristolochic acid A [PMID 33212167]; benzo[e]pyrene [PMID 30157460]; cobalt dichloride [PMID 19320972]; copper(II) sulfate [PMID 19549813]; cyclosporin A [PMID 25562108]; doxorubicin [PMID 29803840]; leflunomide [PMID 28988120]; methapyrilene [PMID 30157460]; methylarsonous acid [PMID 24625837]; paracetamol [PMID 21420995, 33387578]; sodium arsenite [PMID 25493608]; thapsigargin [PMID 22378314]; tunicamycin [PMID 17127020, 22378314]; urethane [PMID 28818685]; valproic acid [PMID 17292431, 23179753, 25979313, 28001369].